MNXR167005: 3beta-hydroxysteroid-4alpha-carboxylate 3-dehydrogenase (decarboxylating)

Reaction: a 3beta-hydroxysteroid-4alpha-carboxylate (MNXM102297) + NADP(+) (MNXM5) = CO2 (MNXM13) + a 3-oxosteroid (MNXM734939) + NADPH (MNXM738702)
Not balanced or not checked.
Compounds:
- a 3beta-hydroxysteroid-4alpha-carboxylate (MNXM102297; chebi:136966), C20H30O3*, charge -1, SMILES [*]C1CCC2C3CCC4[C@H](C(=O)[O-])[C@@H](O)CCC4(C)C3CCC12C
- NADP(+) (MNXM5; chebi:58349), C21H25N7O17P3, charge -3, SMILES NC(=O)C1=CC=C[N+]([C@@H]2O[C@H](COP(=O)([O-])OP(=O)([O-])OC[C@H]3O[C@@H](N4C=NC5=C4N=CN=C5N)[C@H](OP(=O)([O-])[O-])[C@@H]3O)[C@@H](O)[C@H]2O)=C1
- CO2 (MNXM13; chebi:16526), CO2, charge 0, SMILES O=C=O
- a 3-oxosteroid (MNXM734939; chebi:47788), C19H29O*, charge 0, SMILES [*]C1CCC2C3CCC4CC(=O)CCC4(C)C3CCC12C
- NADPH (MNXM738702; chebi:57783), C21H26N7O17P3, charge -4, SMILES NC(=O)C1=CN([C@@H]2O[C@H](COP(=O)([O-])OP(=O)([O-])OC[C@H]3O[C@@H](N4C=NC5=C4N=CN=C5N)[C@H](OP(=O)([O-])[O-])[C@@H]3O)[C@@H](O)[C@H]2O)C=CC1
EC numbers: 1.1.1.170 (3beta-hydroxysteroid-4alpha-carboxylate 3-dehydrogenase (decarboxylating))

The same reaction in each source database:
- Rhea 34771: a 3beta-hydroxysteroid-4alpha-carboxylate + NADP(+) = a 3-oxosteroid + CO2 + NADPH
